REC104 (SGD:S000001200)
Organism: Saccharomyces cerevisiae S288C
Type: Gene Ontology causal activity model

Annotated activities:
- REC104 has no recorded molecular function [GO_REF:0000015]
- REC104 acts in reciprocal meiotic recombination [PMID 9177999]
- REC104 acts in meiotic DNA double-strand break formation [PMID 9334324]
Other statements:
- REC104 (located in condensed nuclear chromosome) [PMID 15044957]